Relations of Homo sapiens SEC22C in Comparative Toxicogenomics Database, through Pathway Commons
This database curates links between chemicals and genes. Its gene-to-gene pairs are inferred by rule, often only because both genes are linked to the same chemical, so the cited papers may not show a direct effect.

SEC22C has its expression controlled by NOG [PMID 27188386].
SEC22C is affected by 17beta-estradiol [PMID 19167446]; 2-methylcholine [PMID 21179406]; Resveratrol [PMID 23557933]; aflatoxin B1 [PMID 27153756, 30157460]; all-trans-retinoic acid [PMID 33167477]; diethylstilbestrol [PMID 36621641]; dorsomorphin [PMID 27188386]; formaldehyde [PMID 23649840]; methylparaben [PMID 31745603]; nickel atom [PMID 24768652, 25583101]; ozone [PMID 35430440]; paracetamol [PMID 22230336]; potassium chromate [PMID 22714537]; sodium arsenite [PMID 25879800]; sodium dodecyl sulfate [PMID 31734321]; valproic acid [PMID 23179753, 25979313, 26272509, 27188386, 28001369].